Drug: Indium In 111 pentetate (USP)
KEGG drug D04527
Also called: Indium (111In) diethylenetriamine pentaacetate injection (JAN)

Efficacy:
- Diagnostic aid, Radioactive agent

Classification:
- Anatomical Therapeutic Chemical (ATC) classification > V VARIOUS > V09 DIAGNOSTIC RADIOPHARMACEUTICALS > V09A CENTRAL NERVOUS SYSTEM > V09AX Other central nervous system diagnostic radiopharmaceuticals > V09AX01 Indium (111In) pentetic acid
- Therapeutic category of drugs in Japan > 4  Agents affecting cellular function > 43  Radioactive drugs > 430  Radioactive drugs > 4300  Radioactive drugs

Comment:
- Diagnostic aid (radionuclide cisternography)
- Therapeutic category: 4300
- ATC code: V09AX01
- Chemical structure group: DG01189
- Product (DG01189): D04527<JP> D05421<US>

Cross-references:
- PubChem: 47206374
